A biosynthetic gene cluster
Organism: Aspergillus fumigatus Af293 (NCBI taxon 330879)
Biosynthetic class: PKS, Iterative type I; terpene, Sesquiterpene (synthases fmaA)
Locus: CM000176.1, positions 79285-114438. Evidence linking the locus to the compound: Knock-out studies; Enzymatic assays; Heterologous expression
Annotation: completeness complete, quality questionable.

Genes, in cluster order
fmaB (AFUA_8G00370, EAL85129.1; 2462 aa, - strand): polyketide synthase. predicted role: biosynthetic; domain order PKS_KS(Iterative-KS) - PKS_AT - PKS_DH - PKS_ER - PKS_KR - PKS_PP
fmaC (AFUA_8G00380, EAL85128.1; 292 aa, + strand): acyltransferase. predicted role: biosynthetic, additional; domains Abhydrolase_6
fmaD (AFUA_8G00390, EAL85127.1; 248 aa, - strand): O-methyltransferase. predicted role: biosynthetic, additional
AFUA_8G00400 (EAL85126.1; 144 aa, - strand): conserved hypothetical protein
fpaII (AFUA_8G00410, EAL85125.1; 561 aa, - strand): methionine aminopeptidase, type II, putative. EC 3.4.11.18
fapR (AFUA_8G00420, EAL85124.1; 622 aa, + strand): C6 finger transcription factor
AFUA_8G00430 (EAL85123.1; 157 aa, - strand): conserved hypothetical protein
AFUA_8G00440 (EAL85122.1; 905 aa, - strand): steroid monooxygenase, putative. predicted role: biosynthetic, additional; domain order cMT; EC 1.-.-.-
fpaI (AFUA_8G00460, EAL85121.1; 397 aa, + strand): methionine aminopeptidase, type I, putative. predicted role: biosynthetic, additional; EC 3.4.11.18
fmaE (AFUA_8G00470, EAL85120.1; 275 aa, - strand): ABM superfamily monooxygenase
fmaF (AFUA_8G00480, EAL85119.2; 309 aa, + strand): hydroxylase. predicted role: biosynthetic, additional; domains PhyH
fma-KR (AFUA_8G00490, EAL85118.1; 1017 aa, + strand): PKS-like enzyme, ketoreductase. predicted role: biosynthetic, additional; domain order PKS_DH - PKS_KR
AFUA_8G00500 (EAL85117.1; 721 aa, - strand): acetate-CoA ligase, putative. predicted role: biosynthetic, additional; domain order AMP-binding; EC 6.2.1.1
fmaG (AFUA_8G00510, EAL85116.1; 536 aa, - strand): cytochrome P450 oxidoreductase. predicted role: biosynthetic, additional; domains p450
fmaA (AFUA_8G00520, EAL85115.1; 173 aa, + strand): terpene cycase

Assembly line
Module 1 on fmaB (PKS modular): ketosynthase - acyltransferase - dehydratase - enoylreductase - ketoreductase - ACP. iterative

References: PMID 23488861, PMID 24116213, PMID 24568283, PMID 31861936, PMID 9177176, doi:10.1021/ja312503y

This cluster makes Fumagillin (MIBiG BGC0001067).

Compounds
Fumagillin: C26H34O7, 458.2305 Da; class Linear polyketide, Meroterpenoid, Sesquiterpenoid; SMILES CC(=CC[C@@H]1[C@@](O1)(C)[C@H]2[C@@H]([C@@H](CC[C@]23CO3)OC(=O)/C=C/C=C/C=C/C=C/C(=O)O)OC)C; structure evidence: Mass spectrometry [doi:10.1021/ja312503y]; database ids npatlas:NPA010119